bone morphogenetic protein receptor type-1A
KEGG ortholog K04673
Symbol: BMPR1A, ALK3, CD292
EC: 2.7.11.30

[Pathways]
- Cytokine-cytokine receptor interaction (map04060)
- Hormone signaling (map04081)
- TGF-beta signaling pathway (map04350)
- Hippo signaling pathway (map04390)
- Signaling pathways regulating pluripotency of stem cells (map04550)
- Fluid shear stress and atherosclerosis (map05418)

[Diseases]
- Juvenile polyposis syndrome (H01023)
- Hereditary mixed polyposis syndrome (H01024)

[Functional classification]
- KEGG Orthology (KO) > Brite Hierarchies > Protein families: metabolism > Protein kinases
- KEGG Orthology (KO) > Brite Hierarchies > Protein families: signaling and cellular processes > CD molecules
- Enzymes > 2. Transferases > 2.7  Transferring phosphorus-containing groups > 2.7.11  Protein-serine/threonine kinases > 2.7.11.30  receptor protein serine/threonine kinase
- Protein kinases > Receptor serine/threonine kinases (RSTK): TKL group > TGFBR1 family [OT]
- CD molecules > Proteins

[Genes in model organisms]
- Homo sapiens (human): BMPR1A
- Mus musculus (house mouse): Bmpr1a
- Rattus norvegicus (rat): Bmpr1a
- Danio rerio (zebrafish): bmpr1ab, bmpr1aa

[Cross-references]
- GO: 0005024

[References]
- ten Dijke P et al. Activin receptor-like kinases: a novel subclass of cell-surface receptors with predicted serine/threonine kinase activity. Oncogene 8:2879-87 (1993) PMID:8397373
- Dewulf N et al. Distinct spatial and temporal expression patterns of two type I receptors for bone morphogenetic proteins during mouse embryogenesis. Endocrinology 136:2652-63 (1995) PMID:7750489
